torcetrapib
Mus musculus, Comparative Toxicogenomics Database, MeSH C483909

Effects on cell and tissue processes:
- torcetrapib results in increased positive regulation of aldosterone biosynthetic process, in 3T3-L1 Cells (PMID 25617244)
- torcetrapib results in increased positive regulation of superoxide anion generation, in 3T3-L1 Cells (PMID 25617244)
